MNXR133007: reaction in the MetaNetX namespace

Reaction: Propionaldoxime = propanonitrile + H2O
Mass and charge balanced.
Compounds:
- Propionaldoxime (MNXM21225; sabiorkM:20873), C3H7NO, charge 0, SMILES CC/C=N/O
- propanonitrile (MNXM21238; chebi:26307), C3H5N, charge 0, SMILES CCC#N
- H2O (WATER; mnx:WATER), H2O, charge 0, SMILES [H]O[H]
EC numbers: 4.3.1

The same reaction in each source database:
- SABIO-RK 6863: Propionaldoxime = H2O + Propiononitrile
